An enzyme

Reaction:
- 3'-phospho-5'-adenylyl sulfate + [dermatan]-N-acetyl-D-galactosamine = adenosine 3',5'-bisphosphate + [dermatan]-4-O-sulfo-N-acetyl-D-galactosamine

Reactions in KEGG:
- 3'-Phosphoadenylyl sulfate + Dermatan <=> Adenosine 3',5'-bisphosphate + Dermatan 4-sulfate (R10873)

Substrates:
- 3'-phospho-5'-adenylyl sulfate; [dermatan]-N-acetyl-D-galactosamine

Products:
- adenosine 3',5'-bisphosphate; [dermatan]-4-O-sulfo-N-acetyl-D-galactosamine

Pathways:
- Glycosaminoglycan biosynthesis - chondroitin sulfate / dermatan sulfate (map00532)

This enzyme is dermatan 4-sulfotransferase.
EC 2.8.2.35
Class: Transferases > Transferring sulfur-containing groups > Sulfotransferases
Systematic name: 3'-phospho-5'-adenylyl sulfate:[dermatan]-N-acetyl-D-galactosamine 4-sulfonotransferase
Also called: dermatan-specific N-acetylgalactosamine 4-O-sulfotransferase; dermatan-4-sulfotransferase-1; dermatan-4-sulfotransferase 1; D4ST-1; dermatan N-acetylgalactosamine 4-O-sulfotransferase; CHST14 protein; CHST14; 3'-phospho-5'-adenylyl sulfate:[dermatan]-N-acetyl-D-galactosamine 4-sulfotransferase

Comment:
- The sulfation takes place at the 4-position of N-acetyl-D-galactosamine residues of dermatan. D4ST-1 shows a strong preference in vitro for sulfate transfer to IdoUAalpha(1,3)GalNAcbeta(1,4) that is flanked by GlcUAbeta(1,3)GalNAcbeta(1,4) as compared with IdoUAalpha(1,3)GalNAcbeta(1,4) flanked by IdoUAalpha(1,3)GalNAcbeta(1,4) [1].

Orthologs:
- dermatan 4-sulfotransferase 1 (D4ST1, K08105): human CHST14

History:
- EC 2.8.2.35 created 2010

References:
- Evers MR et al. Molecular cloning and characterization of a dermatan-specific N-acetylgalactosamine 4-O-sulfotransferase. J Biol Chem 276:36344-53 (2001) PMID:11470797
- Mikami T et al. Specificities of three distinct human chondroitin/dermatan N-acetylgalactosamine 4-O-sulfotransferases demonstrated using partially desulfated dermatan sulfate as an acceptor: implication of differential roles in dermatan sulfate biosynthesis. J Biol Chem 278:36115-27 (2003) PMID:12847091
- Pacheco B et al. Dermatan 4-O-sulfotransferase 1 is pivotal in the formation of iduronic acid blocks in dermatan sulfate. Glycobiology 19:1197-203 (2009) PMID:19661164
- Mitsunaga C et al. Chondroitin sulfate/dermatan sulfate hybrid chains in the development of cerebellum. Spatiotemporal regulation of the expression of critical disulfated disaccharides by specific sulfotransferases. J Biol Chem 281:18942-52 (2006) PMID:16702220
